2-hydroxyethidium
Mus musculus, Comparative Toxicogenomics Database, MeSH C506392

Interactions in context:
- EPO protein inhibits the reaction [HPH1 gene mutant form results in increased abundance of 2-hydroxyethidium] (PMID 25041251)
- HPH1 gene mutant form results in increased abundance of 2-hydroxyethidium (PMID 25041251)
